Organism: Malassezia globosa (strain ATCC MYA-4612 / CBS 7966) (Dandruff-associated fungus)

Member: Elongation factor G, mitochondrial, gene MEF1, UniProt A8PXR7
  Location: Mitochondrion
  Function: Mitochondrial GTPase that catalyzes the GTP-dependent ribosomal translocation step during translation elongation. During this step, the ribosome changes from the pre-translocational (PRE) to the post-translocational (POST) state as the newly formed A-site-bound peptidyl-tRNA and P-site-bound deacylated tRNA move to the P and E sites, respectively. Catalyzes the coordinated movement of the two tRNA molecules, the mRNA and conformational changes in the ribosome.
  Evidence for the pathway: by sequence model
Member: Elongation factor Ts, mitochondrial, gene TSF1, UniProt A8PRT2
  Location: Mitochondrion matrix
  Function: Associates with the EF-Tu.GDP complex and induces the exchange of GDP to GTP. It remains bound to the aminoacyl-tRNA.EF-Tu.GTP complex up to the GTP hydrolysis stage on the ribosome. Participates in mitochondrial translation.
  Evidence for the pathway: by similarity

Pathway: polypeptide chain elongation (protein biosynthesis) in Malassezia globosa (strain ATCC MYA-4612 / CBS 7966) (Dandruff-associated fungus).
